MNXR200623: reaction in the MetaNetX namespace

Reaction: UDP + alpha-D-Glu-(1->3)-[alpha-D-Glu-(1->6)]3-alpha-D,D-Hep-(1->3)-beta-L-Fuc-(1->3)-alpha-D-GlcNAc-diphospho-ditrans,octacis-undecaprenol + H(+) = UDP-alpha-D-glucose + [alpha-D-Glu-(1->6)]3-alpha-D,D-Hep-(1->3)-beta-L-Fuc-(1->3)-alpha-D-GlcNAc-diphospho-ditrans,octacis-undecaprenol
Mass and charge balanced.
Compounds:
- UDP (MNXM1102128; chebi:58223), C9H11N2O12P2, charge -3, SMILES O=C1C=CN([C@@H]2O[C@H](COP(=O)([O-])OP(=O)([O-])[O-])[C@@H](O)[C@H]2O)C(=O)N1
- alpha-D-Glu-(1->3)-[alpha-D-Glu-(1->6)]3-alpha-D,D-Hep-(1->3)-beta-L-Fuc-(1->3)-alpha-D-GlcNAc-diphospho-ditrans,octacis-undecaprenol (MNXM1560181; metacycM:CPD2DNV-28), C100H165NO42P2, charge -2, SMILES CC(=O)N[C@H]1[C@@H](OP(=O)([O-])OP(=O)([O-])OC/C=C(/C)CC/C=C(/C)CC/C=C(/C)CC/C=C(/C)CC/C=C(/C)CC/C=C(/C)CC/C=C(/C)CC/C=C(/C)CC/C=C(\C)CC/C=C(\C)CCC=C(C)C)O[C@H](CO)[C@@H](O)[C@@H]1O[C@H]1O[C@@H](C)[C@@H](O)[C@@H](O[C@H]2O[C@H]([C@@H](CO)O[C@H]3O[C@H](CO[C@H]4O[C@H](CO[C@H]5O[C@H](CO)[C@@H](O)[C@H](O[C@H]6O[C@H](CO)[C@@H](O)[C@H](O)[C@H]6O)[C@H]5O)[C@@H](O)[C@H](O)[C@H]4O)[C@@H](O)[C@H](O)[C@H]3O)[C@@H](O)[C@H](O)[C@@H]2O)[C@@H]1O
- H(+) (MNXM1; mnx:PROTON), H, charge 1, SMILES [H+]
- UDP-alpha-D-glucose (MNXM1364019; chebi:58885), C15H22N2O17P2, charge -2, SMILES O=C1C=CN([C@@H]2O[C@H](COP(=O)([O-])OP(=O)([O-])O[C@H]3O[C@H](CO)[C@@H](O)[C@H](O)[C@H]3O)[C@@H](O)[C@H]2O)C(=O)N1
- [alpha-D-Glu-(1->6)]3-alpha-D,D-Hep-(1->3)-beta-L-Fuc-(1->3)-alpha-D-GlcNAc-diphospho-ditrans,octacis-undecaprenol (MNXM1560180; metacycM:CPD2DNV-27), C94H155NO37P2, charge -2, SMILES CC(=O)N[C@H]1[C@@H](OP(=O)([O-])OP(=O)([O-])OC/C=C(/C)CC/C=C(/C)CC/C=C(/C)CC/C=C(/C)CC/C=C(/C)CC/C=C(/C)CC/C=C(/C)CC/C=C(/C)CC/C=C(\C)CC/C=C(\C)CCC=C(C)C)O[C@H](CO)[C@@H](O)[C@@H]1O[C@H]1O[C@@H](C)[C@@H](O)[C@@H](O[C@H]2O[C@H]([C@@H](CO)O[C@H]3O[C@H](CO[C@H]4O[C@H](CO[C@H]5O[C@H](CO)[C@@H](O)[C@H](O)[C@H]5O)[C@@H](O)[C@H](O)[C@H]4O)[C@@H](O)[C@H](O)[C@H]3O)[C@@H](O)[C@H](O)[C@@H]2O)[C@@H]1O
EC numbers: 2.4.1

The same reaction in each source database:
- MetaCyc RXN2DNV-22: UDP-alpha-D-glucose + [alpha-D-Glu-(1->6)]3-alpha-D,D-Hep-(1->3)-beta-L-Fuc-(1->3)-alpha-D-GlcNAc-diphospho-ditrans,octacis-undecaprenol => alpha-D-Glu-(1->3)-[alpha-D-Glu-(1->6)]3-alpha-D,D-Hep-(1->3)-beta-L-Fuc-(1->3)-alpha-D-GlcNAc-diphospho-ditrans,octacis-undecaprenol + UDP + H+
